Metabolic pathway of vitamin D and the role of VDR (Vitamin D Receptor) in signaling based on Płomiński et al
VDR Gene Polymorphisms (BsmI, FokI, TaqI, ApaI) in Total Hip Arthroplasty Outcome Patients. Dominika Rozmus, et al. Int J Mol Sci. 2024 Aug;25(15). PMC11311579, F1

Metabolic pathway of vitamin D and the role of VDR (Vitamin D Receptor) in signaling based on Płomiński et al. (2022), Slominski A.T. (2024), Holick (2024) and Slominski R.M. (2021) [16,19,20,21]

Automatic matches of the figure's words to Homo sapiens gene names (unchecked): DHCR7, CYP11A1, CYP27A1, CYP2R1, VDR
